Thyroid hormone synthesis, Decreased leads to Decrease of GABAergic interneurons
Key event relationship 1505, AOP-Wiki
Upstream event: Thyroid hormone synthesis, Decreased
Downstream event: Decrease of GABAergic interneurons

Taxa (evidence): rat (moderate), mouse (moderate)
Life stages: During brain development (moderate)
Sex: Male, Unspecific (moderate)

Part of:
- Inhibition of Na+/I- symporter (NIS) leads to learning and memory impairment (AOP 54)

Description:
Thyroid hormone synthesis is responsible for physiological TH serum levels that subsequently correlate with TH brain concentrations. It has been shown that TH regulates function of different neuronal subtypes, including GABAergic neurons. TH increases glutamic acid decarboxylase (GAD) activity (responsible for GABA-synthesis) in neonatal brain, and GABA transaminase (responsible for GABA degradation) activity (Shulga and Rivera, 2013). GABAergic interneurons are remarkably diverse and complex in nature and they are believed to play a key role in numerous neurodevelopmental processes (Southwell et al., 2014). During the early cortical network development TH has been shown to regulate the morphology and function of the GABAergic neurons (Westerholz et al., 2010). It is well documented that decreased TH synthesis triggered by TPO and NIS inhibitors affects survival of GABAergic interneurons, as well as their morphology and function.

Biological plausibility:
TH levels influence the development of cortical GABAergic circuits (Friauf et al., 2008; Westerholz et al., 2010). In hypothyroid rats the expression of parvalbumin, the marker of a subpopulation of GABAergic neurons, is reduced (Gilbert et al., 2007). TH increase glutamic acid decarboxylase (GAD, GABA-synthesizing enzyme) activity in neonatal brain. Also GABA transaminase (GABA-T, GABA-degrading enzyme) activity appears to be increased by TH. Therefore, both GABA synthesis and degradation are increased by TH. This might reflect either the specific regulation of GABA levels, or general regulation of gene expression maintenance by TH, as commented by Shulga and Rivera, 2013. This strongly supports the link between the two KEs described in this indirect KER (decrease of TH synthesis leads to GABAergic interneuron decrease). It was also shown that low concentrations of T3 increase by non-genomic mechanism the depolarization-dependent release of GABA. GABA appears to provide negative feedback to thyroid endocrine axis, as TSH release is inhibited by GABA (Wiens and Trudeau, 2006).

Empirical evidence:
TPO inhibitors (like PTU and MMI) decrease the volume of the granule cell layer of the dentate gyrus, the density of cells within the layer, and estimates of total granule cell number, as shown in hypothyroid rats (Madeira et al., 1991). Migration of granule cells from the proliferative zone to the granule cell layer (with different neuronal subtypes, including GABAergic neurons) is retarded by thyroid deficiency, as is dendritic arborization and synaptogenesis assessed by immunohistochemistry for the synaptic protein synaptophysin (Rami et al., 1986a, 1986b, Rami and Rabie, 1990).
- Sawano et al., 2013: This in vivo study investigated the effects methimazole (MMI, a TPO inhibitor) on the developing rat hippocampus, one of the brain regions most sensitive to TH status. MMI was administered at the concentration of 0.025% in drinking water to pregnant dams from gestational day 15 until 4 weeks postpartum. Looking at the pre- and post-synaptic components of the GABAergic system, the level of glutamic acid decarboxylase 65 (GAD65) protein was reduced to less than 50% of control in the hippocampus of hypothyroid rats, and recovered to control levels by daily thyroxine-replacement after birth. Reduction in GAD65 protein was correlated immunohistochemically with a 37% reduction in the number of GAD65+ cells, as well as a reduction in GAD65+ processes. In contrast, GAD67 was not affected by MMI treatment. A subpopulation of GABAergic neurons containing PV was also confirmed to be highly dependent on TH status (with a 33% reduction in total PV+ neurons compared with the control). Moreover, the physiologically occurring transient rise of KCC2 expression observed at PND 10 (followed by a large increase in KCC2 protein at PND 15) in the euthyroid hippocampus, was completely suppressed by MMI (~ 80% reduction in KCC2 protein at PND 15 vs control).
- Shiraki et al., 2012: this in vivo study compared the differential effects of MMI (0, 50, 200 ppm in the drinking water) comparing the developmental and adult-stage, in particular comparing pregnant rats treated from gestation day 10 to PND 21 (i.e., developmental hypothyroidism) and adult male rats treated from PND 46 through to PND 77 (i.e., adult-stage hypothyroidism). With regard to precursor granule cells, a sustained reduction of Pax6+ stem or early progenitor cells and a transient reduction of doublecortin+ late-stage progenitor cells were observed after developmental hypothyroidism with MMI at 50 and 200 ppm. These cells were unchanged by adult-stage hypothyroidism. The number of PV+ cells (a GABAergic interneuron subpopulation in the dentate hilus) was decreased (~ 60% reduction at PND 21, with 200 ppm MMI) and the number of calretinin+ cells was increased (~ 85% increase at PND 21, with 200 ppm MMI) after both developmental and adult-stage hypothyroidism.
- Gilbert et al., 2007: In this in vivo study pregnant rat dams were exposed to propylthiouracil (PTU, a TPO inhibitor, administered at 0, 3, 10 ppm in the drinking water, from gestational day 6 until PND 30). PTU decreased maternal serum T4 by ~ 50-75% and increased TSH. At weaning, T4 was reduced by approximately 70% in offspring in the low-dose group and fell below detectable levels in high-dose animals. PV+ cells were diminished in the hippocampus and neocortex of offspring sacrificed on PND 21 (~ 45% reduction in the cortex, and ~ 55% reduction in the dentate gyrus, with 3 ppm treatment), and altered staining persisted to adulthood despite the return of TH to control levels.
- Westerholz et al., 2010; 2013: In the developing cortex, spontaneous activity is characterized by synchronous bursts of action potentials in populations of glutamatergic and GABAergic neurons which propagate throughout developing neural networks. In these in vitro studies with cortical neurons (prepared from E16 rat cortex), synthesis of TH and T3, in particular, increased the density and growth of GABAergic neurons and accelerated the maturation of neural networks.

Uncertainties and inconsistencies:
While some in vivo studies (Sawano et al., 2013; Shiraki et al., 2012) have shown a decrease of GABAergic cell populations upon induction of hypothyroidism, Saegusa and co-workers (Saegusa et al., 2010) reported about an increase of GABAergic interneurons. In Saegusa's study, rat dams were treated with either PTU or MMI in the drinking water, and male offspring were immunohistochemically examined on PND 20 and at the adult stage (i.e., 11-week-old). MMI and PTU caused in the offspring growth retardation, lasting into the adult stage. All exposure groups showed a sustained increase of GAD67+ cells in the adult stage, indicating an increase in GABAergic interneurons.
It should be noticed that in Saegusa et al., 2010 in vivo study, increase of GAD67+ cells was mainly observed in the adult stage (11-week-old rats) and analysis of GABAergic interneurons. PV+ cells, which appear to be the GABAergic population most affected by TH dysregulation, was not evaluated. On the opposite, Sawano's and Shiraki's in vivo studies reported a decrease of GABAergic PV+ neurons at earlier stages, respectively on PND 15 and 21 induced by hypothyroidism (Sawano et al., 2013; Shiraki et al., 2012). Discrepancies in results are due to the fact that THs have effects on multiple components of the GABA system. For instance, in the developing brain, hypothyroidism generally decreases enzyme activities and GABA levels, whereas in adult brain, hypothyroidism generally increases enzyme activities and GABA levels.
There are also conflicting results on effects of long term changes in TH levels on GABA reuptake. Therefore, results variability from study to study is due to different experimental study designs, accounting for differences in brain development stages (PND vs adult), times of exposures to chemicals, and regional brain differences (Wiens and Trudeau, 2006).

Quantitative understanding:
There is a lack of quantitative studies defining a threshold that would link inhibition of TH synthesis and decrease of GABAergic interneuron populations. Therefore no quantitative information can be provided.

Taxonomic applicability:
Empirical evidence comes from work with laboratory rodents (rats and mice).

References:
Aguado F, Carmona MA, Pozas E, Aguiló A, Martínez-Guijarro FJ, Alcantara S, Borrell V, Yuste R, Ibañez CF, SorianoE. (2003). BDNF regulates spontaneous correlated activity at early developmental stages by increasing synaptogenesis and expression of the K+/Cl–co-transporter KCC2. Development 130:1267-1280.
Blaesse P, Airaksinen MS, Rivera C, Kaila K. (2009). Cation chloride co-transporters and neuronal function. Neuron 61:820–838
Friauf E, Wenz M, Oberhofer M, Nothwang HG, Balakrishnan V, Knipper M, Lohrke S. (2008). Hypothyroidism impairs chloride homeostasis and onset of inhibitory neurotransmission in developing auditory brainstem and hippocampal neurons. Eur J Neurosci, 28, pp. 2371–2380
Gilbert ME, Sui L, Walker MJ, Anderson W, Thomas S, Smoller SN, Schon JP, Phani S, Goodman JH. (2007). Thyroid hormone insufficiency during brain development reduces parvalbumin immunoreactivity and inhibitory function in the hippocampus. Endocrinology. Jan;148(1):92-102.
Madeira MD, Cadete-Leite A, Andrade JP, Paula-Barbosa MM. (1991). Effects of hypothyroidism upon the granular layer of the dentate gyrus in male and female adult rats: a morphometric study. J Comp Neurol 314:171-186.
Rami A, Patel AJ, Rabie A. (1986a). Thyroid hormone and development of the rat hippocampus: morphological alterations in granule and pyramidal cells. Neuroscience 19:1217-1226.
Rami A, Rabie A, Patel AJ. (1986b). Thyroid hormone and development of the rat hippocampus: cell acquisition in the dentate gyrus. Neuroscience 19:1207-1216.
Rami A, Rabie A. (1990). Delayed synaptogenesis in the dentate gyrus of the thyroid-deficient developing rat. Dev Neurosci 12:398-405.
Rivera, C., Li, H., Thomas-Crusells, J., Lahtinen, H., Vilkman, V., Nanobashvili, A., Kokaia, Z., Airaksinen, M.S., Voipio, J., Kaila, K. & Saarma, M. (2002). BDNF-induced TrkB activation down-regulates the K+–Cl− cotransporter KCC2 and impairs neuronal Cl− extrusion. J. Cell Biol., 159, 747–752.
Rivera, C., Voipio, J., Thomas-Crusells, J., Li, H., Emri, Z., Sipilä, S., Payne, J.A., Minichiello, L., Saarma, M. & Kaila, K. (2004). Mechanism of activity-dependent downregulation of the neuron-specific K-Cl cotransporter KCC2. J. Neurosci., 24, 4683–4691.
Sawano E, Takahashi M, Negishi T, Tashiro T. (2013). Thyroid hormone-dependent development of the GABAergic pre- and post-synaptic components in the rat hippocampus. Int J Dev Neurosci. Dec;31(8):751-61.
Shiraki A, Akane H, Ohishi T, Wang L, Morita R, Suzuki K, Mitsumori K, Shibutani M. (2012). Similar distribution changes of GABAergic interneuron subpopulations in contrast to the different impact on neurogenesis between developmental and adult-stage hypothyroidism in the hippocampal dentate gyrus in rats. Arch Toxicol. Oct;86(10):1559-69.
Shulga A, Rivera C. (2013). Interplay between thyroxin, BDNF and GABA in injured neurons. Neuroscience. Jun 3;239:241-52.
Southwell DG, Nicholas CR, Basbaum AI, Stryker MP, Kriegstein AR, Rubenstein JL, Alvarez-Buylla A. (2014). Interneurons from embryonic development to cell-based therapy. Science. 44:1240622.
Wake, H., Watanabe, M., Moorhouse, A.J., Kanematsu, T., Horibe, S., Matsukawa, N., Asai, K., Ojika, K., Hirata, M. & Nabekura, J. (2007). Early changes in KCC2 phosphorylation in response to neuronal stress result in functional downregulation. J. Neurosci., 27, 1642–1650.
Westerholz S, de Lima AD, Voigt T. (2010). Regulation of early spontaneous network activity and GABAergic neurons development by thyroid hormone. Neuroscience 168:573-589.
Westerholz S, de Lima AD, Voigt T. (2013). Thyroid hormone-dependent development of early cortical networks: temporal specificity and the contribution of trkB and mTOR pathways. Front Cell Neurosci 7:121.
Wiens SC, Trudeau VL. (2006). Thyroid hormone and gamma-aminobutyric acid (GABA) interactions in neuroendocrine systems. Comp Biochem Physiol A Mol Integr Physiol. Jul;144(3):332-44. Epub 2006 Mar 9.